PCDHGB4
Organism: Homo sapiens
Protein name: Protocadherin gamma-B4

Receptors in cell-cell communication lists:
1. PCDHGB4 (Protocadherin gamma-B4): listed by CellChatDB v2, ConnectomeDB2025; PCDH signalling; cell-cell contact; inferred from the human pair; PMID 35253643, 32694982, 25171406